A KEGG ortholog group

## Diseases
* Growth restriction, hypoplastic kidneys, alopecia, and distinctive facies (H02733)

## Functional classification
* KEGG Orthology (KO) > Brite Hierarchies > Protein families: genetic information processing > Spliceosome
* Spliceosome > Other splicing related proteins > Proteins involved in snRNP biogenesis > Other proteins involved in snRNP biogenesis

Name of this ortholog: zinc finger protein ZPR1
KEGG ortholog K06874
Symbol: ZPR1

## Genes in model organisms
* Homo sapiens (human): ZPR1
* Mus musculus (house mouse): Zpr1
* Drosophila melanogaster (fruit fly): Zpr1
* Caenorhabditis elegans (nematode): W03F9.1
* Saccharomyces cerevisiae (budding yeast): ZPR1
* Arabidopsis thaliana (thale cress): AT5G22480, AT5G37340
* Rattus norvegicus (rat): Zpr1
* Danio rerio (zebrafish): zpr1
* Schizosaccharomyces pombe (fission yeast): zpr1
* Oryza sativa japonica (Japanese rice): P0013B04.4

## Cross-references
* COG: COG1779

## References
* Galcheva-Gargova Z et al. Binding of zinc finger protein ZPR1 to the epidermal growth factor receptor. Science 272:1797-802 (1996) PMID:8650580
* Gangwani L et al. ZPR1 is essential for survival and is required for localization of the survival motor neurons (SMN) protein to Cajal bodies. Mol Cell Biol 25:2744-56 (2005) doi:10.1128/MCB.25.7.2744-2756.2005
